Protein: CEBPB (CCAAT enhancer binding protein beta)
Species: Homo sapiens
Database: PhosphoSitePlus regulatory sites
Protein type: DNA-binding; Motility/polarity/chemotaxis; Transcription factor
UniProt: P17676

Modified sites with a known effect (11):
- R3 dimethylation: _____MQrLVAWDPA | function: molecular association, regulation | process: cell differentiation, inhibited; transcription, inhibited | protein binding: SMARCC1 (disrupted); MED23 (disrupted); SMARCB1 (disrupted); SMARCA2 (disrupted); MED26 (disrupted) | PMID 20111005
- S76 phosphorylation: HERAIDFsPYLEPLG | function: phosphorylation | process: transcription, induced | PMID 20730378; 23782693
- Y78 phosphorylation: RAIDFSPyLEPLGAP | function: protein stabilization | process: cell cycle regulation; apoptosis, altered; transcription, induced | PMID 19563810
- K174 sumoylation: PPPPAELkAEPGFEP | function: molecular association, regulation | process: transcription, inhibited | protein binding: HDAC4 (induced) | PMID 12810706; 18820298
- S223 phosphorylation: VPSGSSGsLSTSSSS | function: protein conformation | PMID 22080951
- T235 phosphorylation: SSSSPPGtPSPADAK | function: activity, induced; sumoylation; protein stabilization; molecular association, regulation; ubiquitination; phosphorylation | process: cell differentiation, altered; transcription, induced; transcription, altered | protein binding: EHMT2 iso4 (disrupted); p300 (induced) | note: inhibits ubiquitination | PMID 12213825; 16009338; 17540774; 18647749; 19723873; 21980398; 23782693; 33762327; 38378783
- K264 acetylation: SQVKSKAkKTVDKHS | function: molecular association, regulation | process: transcription, inhibited | other binding: DNA (disrupted) | PMID 12574125
- K265 acetylation: QVKSKAKkTVDKHSD | function: molecular association, regulation | process: transcription, inhibited | other binding: DNA (disrupted) | PMID 12574125
- T266 phosphorylation: VKSKAKKtVDKHSDE | function: molecular association, regulation | other binding: DNA (induced) | PMID 15738002
- S288 phosphorylation: NNIAVRKsRDKAKMR | domain bZIP_2 | function: intracellular localization | PMID 9374525
- S325 phosphorylation: EQLSRELsTLRNLFK | process: transcription, induced | PMID 1314426
